One lipid class (a kind of beta-D-galactosyl-(1->3)-N-acetyl-beta-D-galactosaminyl-(1->4)-[alpha-N-glycoloylneuraminosyl-(2->3)]-beta-D-galactosyl-(1->4)-beta-D-glucosyl-(11')-ceramide(1-)), from SwissLipids.
SMILES: C([C@@H]([C@@H](CCCCCCCCCCCCCCCCC)O)NC(*)=O)O[C@H]1[C@@H]([C@H]([C@@H]([C@H](O1)CO)O[C@H]2[C@@H]([C@H]([C@H]([C@H](O2)CO)O[C@H]3[C@@H]([C@H]([C@H]([C@H](O3)CO)O)O[C@H]4[C@@H]([C@H]([C@H]([C@H](O4)CO)O)O)O)NC(C)=O)O[C@@]5(C[C@@H]([C@H]([C@@](O5)([C@@H]([C@@H](CO)O)O)[H])NC(CO)=O)O)C([O-])=O)O)O)O

Together, these records describe Ganglioside GM1(NeuGc)(d20:0).